MNXR111265: beta-2,3,4,5,6-pentachlorocyclohexanol halidohydrolase

Reaction: H(+) (MNXM1) + chloride (MNXM735978) + beta-2,3,5,6-Tetrachloro-1,4-cyclohexanediol (MNXM8333) = beta-2,3,4,5,6-Pentachlorocyclohexanol (MNXM5066) + H2O (WATER)
Mass and charge balanced.
EC numbers: 3.8.1.5 (haloalkane dehalogenase)

The same reaction in each source database:
- KEGG R07670 (beta-2,3,4,5,6-pentachlorocyclohexanol halidohydrolase): beta-2,3,4,5,6-Pentachlorocyclohexanol + H2O <=> beta-2,3,5,6-Tetrachloro-1,4-cyclohexanediol + Hydrochloric acid
- ModelSEED rxn07485 (beta-2,3,4,5,6-Pentachlorocyclohexanol halidohydrolase; R07670): H2O + beta-2,3,4,5,6-Pentachlorocyclohexanol = H+ + Cl- + beta-2,3,5,6-Tetrachloro-1,4-cyclohexanediol
